Pathway figure: Dan-Shen-Yin Granules Prevent Hypoxia-Induced Pulmonary Hypertension via STAT3/HIF-1A/VEGF and FAK/AKT Signaling Pathways
Paper: Dan-Shen-Yin Granules Prevent Hypoxia-Induced Pulmonary Hypertension via STAT3/HIF-1α/VEGF and FAK/AKT Signaling Pathways. Ran-Ran Wang, et al. Front Pharmacol. 2022;13:844400. PMC9035666, F4
Text mining of the figure suggests these Homo sapiens genes: TP53, MAPK3, MAPK1, TNF, JUN, MYC, PIK3CA, STAT3, PIK3R1, MAPK14, ESR1, SRC, AKT1, RELA

Caption: A functional module is linked to the target if the target is involved in that biological process or pathway.
